# Sulfatide
KEGG compound C06125
Also called: Galactosylceramide sulfate; Cerebroside 3-sulfate

Properties:
Formula: C25H46NO11SR

Reactions:
3'-Phosphoadenylyl sulfate + Galactosylceramide <=> Adenosine 3',5'-bisphosphate + Sulfatide (R04017, EC 2.8.2.11)
Sulfatide + H2O <=> Galactosylceramide + Sulfate (R04856, EC 3.1.6.1, 3.1.6.8)

Pathways:
Sphingolipid metabolism (map00600)
Metabolic pathways (map01100)

Modules:
Sulfoglycolipids biosynthesis, ceramide/1-alkyl-2-acylglycerol => sulfatide/seminolipid (M00067)

Networks:
Sphingolipid degradation (nt06014)
Lysosome (nt06551)

Classification:
Compounds with biological roles > Lipids > Glycolipids > Glycosphingolipids
Lipids > SP  Sphingolipids > SP06 Acidic glycosphingolipids > SP0602 Sulfoglycosphingolipids (sulfatides)

Comment:
Generic compound in reaction hierarchy
Same as: G11122

Cross-references:
PubChem: 8382
ChEBI: 176327 18318 184397 184402 184960
LIPIDMAPS: LMSP06020000 LMSP06020002 LMSP06020009 LMSP06020010 LMSP06020015 LMSP0602AN00
